Pathway: geranylgeranyl diphosphate biosynthesis
Organism: Rattus norvegicus (Rat)

Class: Isoprenoid biosynthesis

Sub-pathway: geranylgeranyl diphosphate from farnesyl diphosphate and isopentenyl diphosphate
Step 1 of 1: Geranylgeranyl pyrophosphate synthase, gene Ggps1, UniProt Q6F596, EC 2.5.1.-, 2.5.1.1, 2.5.1.29, 2.5.1.10
  isopentenyl diphosphate + dimethylallyl diphosphate = (2E)-geranyl diphosphate + diphosphate [RHEA:22408]
  isopentenyl diphosphate + (2E)-geranyl diphosphate = (2E,6E)-farnesyl diphosphate + diphosphate [RHEA:19361]
  isopentenyl diphosphate + (2E,6E)-farnesyl diphosphate = (2E,6E,10E)-geranylgeranyl diphosphate + diphosphate [RHEA:17653]
  Cofactors: Mg(2+)
  Location: Cytoplasm. Cytoplasm, perinuclear region. Cytoplasm, myofibril, sarcomere, Z line
  Function: Catalyzes the trans-addition of the three molecules of IPP onto DMAPP to form geranylgeranyl pyrophosphate, an important precursor of carotenoids and geranylated proteins.
